ochratoxin A (part 4 of 7)
Homo sapiens, Comparative Toxicogenomics Database, MeSH C025589

- methyl-beta-cyclodextrin promotes the reaction [ochratoxin A results in increased cell death], in Hep G2 Cells (PMID 26861962)
- N-acetyltryptophan inhibits the reaction [ochratoxin A results in increased cell death], in HEK293 Cells (PMID 31678613)
- ochratoxin A promotes the reaction [Citrinin results in increased cell death], in HEK293 Cells (PMID 30428381)
- ochratoxin A results in increased cell death, in Hep G2 Cells (PMID 26505656, 26861962)
- ochratoxin A results in increased cell death, in Caco-2 Cells (PMID 26505656, 27153755)
- ochratoxin A results in increased cell death, in HEK293 Cells (PMID 30428381, 31678613)
- ochratoxin A results in increased cell death, in Kidney Tubules, Proximal, Epithelial Cells, Cells, Cultured (PMID 32905824)
- ochratoxin A results in decreased cell growth, in Kidney Tubules, Proximal, Cell Line (PMID 30291945)
- ANXA3 protein affects the reaction [ochratoxin A affects cell migration], in Fetus, Epithelial Cells (PMID 31276768)
- ochratoxin A affects cell migration, in Fetus, Epithelial Cells (PMID 31276768)
- 5-((2,6-dichlorobenzyl)sulfonyl)-3-((3,5-dimethyl-4-((2-(pyrrolidin-1-ylmethyl)pyrrolidin-1-yl)carbonyl)-1H-pyrrol-2-yl)methylene)-1,3-dihydro-2H-indol-2-one promotes the reaction [ochratoxin A results in decreased cell population proliferation], in Kidney Tubules, Proximal, Epithelial Cells, Cell Line (PMID 25002221)
- ANXA3 protein affects the reaction [ochratoxin A results in increased cell population proliferation], in Fetus, Epithelial Cells (PMID 31276768)
- MAP2K1 protein affects the reaction [ochratoxin A results in decreased cell population proliferation], in Kidney Tubules, Proximal, Epithelial Cells, Cell Line (PMID 25002221)
- N-acetyltryptophan inhibits the reaction [ochratoxin A results in decreased cell population proliferation], in HEK293 Cells (PMID 31678613)
- ochratoxin A results in decreased cell population proliferation, in Kidney Tubules, Proximal, Epithelial Cells, Cell Line (PMID 25002221)
- ochratoxin A results in decreased cell population proliferation, in Kidney Tubules, Proximal, Cell Line (PMID 28286205)
- ochratoxin A results in decreased cell population proliferation, in Astrocytes, Cell Line, Transformed (PMID 31154016)
- ochratoxin A results in decreased cell population proliferation, in HEK293 Cells (PMID 31678613)
- ochratoxin A results in increased cell population proliferation, in Fetus, Epithelial Cells (PMID 31276768)
- U 0126 inhibits the reaction [ochratoxin A results in decreased cell population proliferation], in Kidney Tubules, Proximal, Epithelial Cells, Cell Line (PMID 25002221)
- Wortmannin promotes the reaction [ochratoxin A results in decreased cell population proliferation], in Kidney Tubules, Proximal, Epithelial Cells, Cell Line (PMID 25002221)
- ochratoxin A affects cellular calcium ion homeostasis, in Neutrophils (PMID 27597255)
- ochratoxin A affects cellular calcium ion homeostasis, in Neurons, Cell Line, Tumor (PMID 34748853)
- [ochratoxin A affects cellular calcium ion homeostasis] which results in increased abundance of Calcium, in Neurons, Cell Line, Tumor (PMID 34748853)
- 1-(2-(3,4-dichlorophenyl)ethyl)-4-methylpiperazine promotes the reaction [ochratoxin A results in decreased cellular metabolic process], in Kidney Tubules, Proximal, Cell Line, Tumor (PMID 38896176)
- ANXA3 protein affects the reaction [ochratoxin A results in increased cellular metabolic process], in Fetus, Epithelial Cells (PMID 31276768)
- ferrostatin-1 inhibits the reaction [ochratoxin A results in decreased cellular metabolic process], in Kidney Tubules, Proximal, Cell Line, Tumor (PMID 38896176)
- N-acetyltryptophan inhibits the reaction [ochratoxin A results in decreased cellular metabolic process], in HEK293 Cells (PMID 31678613)
- ochratoxin A analog results in decreased cellular metabolic process, in HEK293 Cells (PMID 32659470)
- ochratoxin A results in decreased cellular metabolic process, in HEK293 Cells (PMID 31678613, 32659470, 34481902)
- ochratoxin A results in decreased cellular metabolic process, in Kidney, Cell Line, Tumor (PMID 31678613)
- ochratoxin A results in decreased cellular metabolic process, in Kidney Tubules, Proximal, Epithelial Cells, Cell Line (PMID 32617660, 36587836)
- ochratoxin A results in decreased cellular metabolic process, in Kidney Tubules, Proximal, Cell Line (PMID 33465424)
- ochratoxin A results in decreased cellular metabolic process, in Kidney Tubules, Proximal, Cell Line, Transformed (PMID 34126166)
- ochratoxin A results in decreased cellular metabolic process, in Neurons, Cell Line, Tumor (PMID 34748853)
- ochratoxin A results in decreased cellular metabolic process, in Kidney Tubules, Proximal, Cell Line, Tumor (PMID 38896176)
- ochratoxin A results in increased cellular metabolic process, in Fetus, Epithelial Cells (PMID 31276768)
- Oleanolic Acid inhibits the reaction [ochratoxin A results in decreased cellular metabolic process], in Kidney Tubules, Proximal, Cell Line (PMID 33465424)
- tetrahydro-N, N-dimethyl-2,2-diphenyl-3-furanmethanamine hydrochloride inhibits the reaction [ochratoxin A results in decreased cellular metabolic process], in Kidney Tubules, Proximal, Cell Line, Tumor (PMID 38896176)
- Ursolic Acid inhibits the reaction [ochratoxin A results in decreased cellular metabolic process], in Kidney Tubules, Proximal, Epithelial Cells, Cell Line (PMID 36587836)
- ochratoxin A results in increased cellular response to DNA damage stimulus, in Stomach, Epithelial Cells, Cell Line, Transformed (PMID 24525463)
- ochratoxin A results in increased cellular response to DNA damage stimulus, in T-Lymphocytes, Cell Line, Tumor (PMID 27193732)
- RAD51 protein inhibits the reaction [ochratoxin A results in increased cellular response to DNA damage stimulus], in Stomach, Epithelial Cells, Cell Line, Transformed (PMID 24525463)
- TP53 mutant form inhibits the reaction [ochratoxin A results in increased cellular response to DNA damage stimulus], in Stomach, Epithelial Cells, Cell Line, Transformed (PMID 24525463)
- ochratoxin A results in increased cellular senescence, in Kidney Tubules, Proximal, Cell Line (PMID 28286205)
- ochratoxin A results in decreased cellular sphingolipid homeostasis, in Kidney Tubules, Proximal, Epithelial Cells, Cell Line, Transformed, Membrane Microdomains (PMID 34101318)
- [ochratoxin A results in decreased cellular sphingolipid homeostasis] which results in decreased abundance of Sphingomyelins, in Kidney Tubules, Proximal, Epithelial Cells, Cell Line, Transformed, Membrane Microdomains (PMID 34101318)
- ochratoxin A results in decreased cholesterol homeostasis, in Kidney Tubules, Proximal, Epithelial Cells, Cell Line, Transformed, Membrane Microdomains (PMID 34101318)
- [ochratoxin A results in decreased cholesterol homeostasis] which results in decreased abundance of Cholesterol, in Kidney Tubules, Proximal, Epithelial Cells, Cell Line, Transformed, Membrane Microdomains (PMID 34101318)
- ochratoxin A results in increased collagen biosynthetic process, in HEK293 Cells (PMID 25091173)
- ochratoxin A results in increased detection of oxidative stress, in Neutrophils (PMID 27597255)
- ochratoxin A results in increased DNA catabolic process, endonucleolytic, in Stomach, Epithelial Cells, Cell Line, Transformed (PMID 39117293)
- ochratoxin A results in increased exosomal secretion, in HEK293 Cells, Extracellular Fluid (PMID 34481902)
- [ochratoxin A results in increased exosomal secretion] which results in increased extracellular exosome, in HEK293 Cells, Extracellular Fluid (PMID 34481902)
- [[ochratoxin A results in increased exosomal secretion] which results in increased extracellular exosome] which results in increased secretion of CD63 protein, in HEK293 Cells, Extracellular Fluid (PMID 34481902)
- [[ochratoxin A results in increased exosomal secretion] which results in increased extracellular exosome] which results in increased secretion of CD9 protein, in HEK293 Cells, Extracellular Fluid (PMID 34481902)
- [[ochratoxin A results in increased exosomal secretion] which results in increased extracellular exosome] which results in increased secretion of PDCD6IP protein, in HEK293 Cells, Extracellular Fluid (PMID 34481902)
- [ANXA3 protein affects the reaction [ochratoxin A affects mitotic cell cycle]] which affects G0 to G1 transition, in Fetus, Epithelial Cells (PMID 31276768)
- N-acetyltryptophan inhibits the reaction [[ochratoxin A results in increased negative regulation of mitotic cell cycle] which affects G0 to G1 transition], in HEK293 Cells, Mitochondria (PMID 31678613)
- [ochratoxin A affects mitotic cell cycle process] which results in decreased G0 to G1 transition, in Stomach, Epithelial Cells, Cell Line, Transformed (PMID 39117293)
- [ochratoxin A results in increased negative regulation of mitotic cell cycle] which affects G0 to G1 transition, in Astrocytes, Cell Line, Transformed (PMID 31154016)
- [ochratoxin A results in increased negative regulation of mitotic cell cycle] which affects G0 to G1 transition, in HEK293 Cells, Mitochondria (PMID 31678613)
- [ochratoxin A affects mitotic cell cycle process] which results in increased G2/M transition of mitotic cell cycle, in Stomach, Epithelial Cells, Cell Line, Transformed (PMID 39117293)
- [ochratoxin A results in increased negative regulation of mitotic cell cycle] which results in increased G2/M transition of mitotic cell cycle, in Caco-2 Cells (PMID 30763683)
- ochratoxin A results in decreased glutathione biosynthetic process, in Kidney Tubules, Proximal, Cell Line (PMID 30291945)
- 1-(2-(3,4-dichlorophenyl)ethyl)-4-methylpiperazine promotes the reaction [[ochratoxin A affects glutathione metabolic process] which results in decreased abundance of Glutathione], in Kidney Tubules, Proximal, Cell Line, Tumor (PMID 38896176)
- ferrostatin-1 inhibits the reaction [[ochratoxin A affects glutathione metabolic process] which results in decreased abundance of Glutathione], in Kidney Tubules, Proximal, Cell Line, Tumor (PMID 38896176)
- ochratoxin A affects glutathione metabolic process, in Kidney Tubules, Proximal, Cell Line, Tumor (PMID 38896176)
- [ochratoxin A affects glutathione metabolic process] which results in decreased abundance of Glutathione, in Kidney Tubules, Proximal, Cell Line, Tumor (PMID 38896176)
- ochratoxin A results in increased glutathione metabolic process, in Kidney Tubules, Proximal, Epithelial Cells, Cell Line, Transformed (PMID 34101318)
- [ochratoxin A results in increased glutathione metabolic process] which results in decreased abundance of Glutathione, in Kidney Tubules, Proximal, Epithelial Cells, Cell Line, Transformed (PMID 34101318)
- tetrahydro-N, N-dimethyl-2,2-diphenyl-3-furanmethanamine hydrochloride inhibits the reaction [[ochratoxin A affects glutathione metabolic process] which results in decreased abundance of Glutathione], in Kidney Tubules, Proximal, Cell Line, Tumor (PMID 38896176)
- ochratoxin A results in increased glutathione transferase activity, in Bone Marrow, Cell Line, Tumor (PMID 37633472)
- ochratoxin A results in decreased histone H2A-K5 acetylation, in Kidney, Epithelial Cells, Cell Line (PMID 29098329)
- ochratoxin A results in decreased histone H2B-K12 acetylation, in Kidney, Epithelial Cells, Cell Line (PMID 29098329)
- ochratoxin A results in decreased histone H3-K14 acetylation, in Kidney, Epithelial Cells, Cell Line (PMID 29098329)
- [ochratoxin A results in decreased histone H3-K14 acetylation] which results in decreased acetylation of AMIGO2 promoter, in Kidney, Epithelial Cells, Cell Line (PMID 29098329)
- ochratoxin A results in decreased histone H3-K18 acetylation, in Kidney, Epithelial Cells, Cell Line (PMID 29098329)
- ochratoxin A results in decreased histone H3-K23 acetylation, in Kidney, Epithelial Cells, Cell Line (PMID 29098329)
- ochratoxin A results in decreased histone H3-K27 acetylation, in Kidney, Epithelial Cells, Cell Line (PMID 29098329)
- ochratoxin A results in decreased histone H3-K9 acetylation, in Kidney, Epithelial Cells, Cell Line (PMID 29098329)
- [ochratoxin A results in decreased histone H3-K9 acetylation] which results in decreased acetylation of ALDH7A1 promoter, in Kidney, Epithelial Cells, Cell Line (PMID 29098329)
- [ochratoxin A results in decreased histone H3-K9 acetylation] which results in decreased acetylation of AMIGO2 promoter, in Kidney, Epithelial Cells, Cell Line (PMID 29098329)
- [[ochratoxin A results in decreased histone H3-K9 acetylation] which results in decreased acetylation of AMIGO2 promoter] which results in decreased expression of AMIGO2 mRNA, in Kidney, Epithelial Cells, Cell Line (PMID 29098329)
- [ochratoxin A results in decreased histone H3-K9 acetylation] which results in decreased acetylation of ASXL1 promoter, in Kidney, Epithelial Cells, Cell Line (PMID 29098329)
- [[ochratoxin A results in decreased histone H3-K9 acetylation] which results in decreased acetylation of ASXL1 promoter] which results in decreased expression of ASXL1 mRNA, in Kidney, Epithelial Cells, Cell Line (PMID 29098329)
- [ochratoxin A results in decreased histone H3-K9 acetylation] which results in decreased acetylation of CCNA2 promoter, in Kidney, Epithelial Cells, Cell Line (PMID 29098329)
- [[ochratoxin A results in decreased histone H3-K9 acetylation] which results in decreased acetylation of CCNA2 promoter] which results in decreased expression of CCNA2 mRNA, in Kidney, Epithelial Cells, Cell Line (PMID 29098329)
- [ochratoxin A results in decreased histone H3-K9 acetylation] which results in decreased acetylation of CDK14 promoter, in Kidney, Epithelial Cells, Cell Line (PMID 29098329)
- [[ochratoxin A results in decreased histone H3-K9 acetylation] which results in decreased acetylation of CDK14 promoter] which results in decreased expression of CDK14 mRNA, in Kidney, Epithelial Cells, Cell Line (PMID 29098329)
- [ochratoxin A results in decreased histone H3-K9 acetylation] which results in decreased acetylation of CDKN2B promoter, in Kidney, Epithelial Cells, Cell Line (PMID 29098329)
- [ochratoxin A results in decreased histone H3-K9 acetylation] which results in decreased acetylation of CEP55 promoter, in Kidney, Epithelial Cells, Cell Line (PMID 29098329)
- [[ochratoxin A results in decreased histone H3-K9 acetylation] which results in decreased acetylation of CEP55 promoter] which results in decreased expression of CEP55 mRNA, in Kidney, Epithelial Cells, Cell Line (PMID 29098329)
- [ochratoxin A results in decreased histone H3-K9 acetylation] which results in decreased acetylation of CFAP53 promoter, in Kidney, Epithelial Cells, Cell Line (PMID 29098329)
- [ochratoxin A results in decreased histone H3-K9 acetylation] which results in decreased acetylation of CHEK1 promoter, in Kidney, Epithelial Cells, Cell Line (PMID 29098329)
- [ochratoxin A results in decreased histone H3-K9 acetylation] which results in decreased acetylation of CHMP7 promoter, in Kidney, Epithelial Cells, Cell Line (PMID 29098329)
- [ochratoxin A results in decreased histone H3-K9 acetylation] which results in decreased acetylation of CLASP2 promoter, in Kidney, Epithelial Cells, Cell Line (PMID 29098329)
- [[ochratoxin A results in decreased histone H3-K9 acetylation] which results in decreased acetylation of CLASP2 promoter] which results in decreased expression of CLASP2 mRNA, in Kidney, Epithelial Cells, Cell Line (PMID 29098329)
- [ochratoxin A results in decreased histone H3-K9 acetylation] which results in decreased acetylation of CNOT2 promoter, in Kidney, Epithelial Cells, Cell Line (PMID 29098329)
- [[ochratoxin A results in decreased histone H3-K9 acetylation] which results in decreased acetylation of CNOT2 promoter] which results in decreased expression of CNOT2 mRNA, in Kidney, Epithelial Cells, Cell Line (PMID 29098329)
- [ochratoxin A results in decreased histone H3-K9 acetylation] which results in decreased acetylation of CTNND1 promoter, in Kidney, Epithelial Cells, Cell Line (PMID 29098329)
- [[ochratoxin A results in decreased histone H3-K9 acetylation] which results in decreased acetylation of CTNND1 promoter] which results in decreased expression of CTNND1 mRNA, in Kidney, Epithelial Cells, Cell Line (PMID 29098329)
- [ochratoxin A results in decreased histone H3-K9 acetylation] which results in decreased acetylation of CUBN promoter, in Kidney, Epithelial Cells, Cell Line (PMID 29098329)
- [ochratoxin A results in decreased histone H3-K9 acetylation] which results in decreased acetylation of DDX21 promoter, in Kidney, Epithelial Cells, Cell Line (PMID 29098329)
- [[ochratoxin A results in decreased histone H3-K9 acetylation] which results in decreased acetylation of DDX21 promoter] which results in decreased expression of DDX21 mRNA, in Kidney, Epithelial Cells, Cell Line (PMID 29098329)
- [ochratoxin A results in decreased histone H3-K9 acetylation] which results in decreased acetylation of DDX50 promoter, in Kidney, Epithelial Cells, Cell Line (PMID 29098329)
- [[ochratoxin A results in decreased histone H3-K9 acetylation] which results in decreased acetylation of DDX50 promoter] which results in decreased expression of DDX50 mRNA, in Kidney, Epithelial Cells, Cell Line (PMID 29098329)
- [ochratoxin A results in decreased histone H3-K9 acetylation] which results in decreased acetylation of DMTF1 promoter, in Kidney, Epithelial Cells, Cell Line (PMID 29098329)
- [[ochratoxin A results in decreased histone H3-K9 acetylation] which results in decreased acetylation of DMTF1 promoter] which results in decreased expression of DMTF1 mRNA, in Kidney, Epithelial Cells, Cell Line (PMID 29098329)
- [ochratoxin A results in decreased histone H3-K9 acetylation] which results in decreased acetylation of DNAJA2 promoter, in Kidney, Epithelial Cells, Cell Line (PMID 29098329)
- [[ochratoxin A results in decreased histone H3-K9 acetylation] which results in decreased acetylation of DNAJA2 promoter] which results in decreased expression of DNAJA2 mRNA, in Kidney, Epithelial Cells, Cell Line (PMID 29098329)
- [ochratoxin A results in decreased histone H3-K9 acetylation] which results in decreased acetylation of ECT2 promoter, in Kidney, Epithelial Cells, Cell Line (PMID 29098329)
- [[ochratoxin A results in decreased histone H3-K9 acetylation] which results in decreased acetylation of ECT2 promoter] which results in decreased expression of ECT2 mRNA, in Kidney, Epithelial Cells, Cell Line (PMID 29098329)
- [ochratoxin A results in decreased histone H3-K9 acetylation] which results in decreased acetylation of GBP1 promoter, in Kidney, Epithelial Cells, Cell Line (PMID 29098329)
- [[ochratoxin A results in decreased histone H3-K9 acetylation] which results in decreased acetylation of GBP1 promoter] which results in decreased expression of GBP1 mRNA, in Kidney, Epithelial Cells, Cell Line (PMID 29098329)
- [ochratoxin A results in decreased histone H3-K9 acetylation] which results in decreased acetylation of HSPA2 promoter, in Kidney, Epithelial Cells, Cell Line (PMID 29098329)
- [[ochratoxin A results in decreased histone H3-K9 acetylation] which results in decreased acetylation of HSPA2 promoter] which results in decreased expression of HSPA2 mRNA, in Kidney, Epithelial Cells, Cell Line (PMID 29098329)
- [ochratoxin A results in decreased histone H3-K9 acetylation] which results in decreased acetylation of IFI16 promoter, in Kidney, Epithelial Cells, Cell Line (PMID 29098329)
- [[ochratoxin A results in decreased histone H3-K9 acetylation] which results in decreased acetylation of IFI16 promoter] which results in decreased expression of IFI16 mRNA, in Kidney, Epithelial Cells, Cell Line (PMID 29098329)
- [ochratoxin A results in decreased histone H3-K9 acetylation] which results in decreased acetylation of KIF18A promoter, in Kidney, Epithelial Cells, Cell Line (PMID 29098329)
- [[ochratoxin A results in decreased histone H3-K9 acetylation] which results in decreased acetylation of KIF18A promoter] which results in decreased expression of KIF18A mRNA, in Kidney, Epithelial Cells, Cell Line (PMID 29098329)
- [ochratoxin A results in decreased histone H3-K9 acetylation] which results in decreased acetylation of LDHC promoter, in Kidney, Epithelial Cells, Cell Line (PMID 29098329)
- [ochratoxin A results in decreased histone H3-K9 acetylation] which results in decreased acetylation of MAPRE1 promoter, in Kidney, Epithelial Cells, Cell Line (PMID 29098329)
- [[ochratoxin A results in decreased histone H3-K9 acetylation] which results in decreased acetylation of MAPRE1 promoter] which results in decreased expression of MAPRE1 mRNA, in Kidney, Epithelial Cells, Cell Line (PMID 29098329)
- [ochratoxin A results in decreased histone H3-K9 acetylation] which results in decreased acetylation of MTERF3 promoter, in Kidney, Epithelial Cells, Cell Line (PMID 29098329)
- [[ochratoxin A results in decreased histone H3-K9 acetylation] which results in decreased acetylation of MTERF3 promoter] which results in decreased expression of MTERF3 mRNA, in Kidney, Epithelial Cells, Cell Line (PMID 29098329)
- [ochratoxin A results in decreased histone H3-K9 acetylation] which results in decreased acetylation of NCOA3 promoter, in Kidney, Epithelial Cells, Cell Line (PMID 29098329)
- [[ochratoxin A results in decreased histone H3-K9 acetylation] which results in decreased acetylation of NCOA3 promoter] which results in decreased expression of NCOA3 mRNA, in Kidney, Epithelial Cells, Cell Line (PMID 29098329)
- [ochratoxin A results in decreased histone H3-K9 acetylation] which results in decreased acetylation of NUP133 promoter, in Kidney, Epithelial Cells, Cell Line (PMID 29098329)
- [[ochratoxin A results in decreased histone H3-K9 acetylation] which results in decreased acetylation of NUP133 promoter] which results in decreased expression of NUP133 mRNA, in Kidney, Epithelial Cells, Cell Line (PMID 29098329)
- [ochratoxin A results in decreased histone H3-K9 acetylation] which results in decreased acetylation of PMS1 promoter, in Kidney, Epithelial Cells, Cell Line (PMID 29098329)
- [[ochratoxin A results in decreased histone H3-K9 acetylation] which results in decreased acetylation of PMS1 promoter] which results in decreased expression of PMS1 mRNA, in Kidney, Epithelial Cells, Cell Line (PMID 29098329)
- [ochratoxin A results in decreased histone H3-K9 acetylation] which results in decreased acetylation of PWP1 promoter, in Kidney, Epithelial Cells, Cell Line (PMID 29098329)
- [[ochratoxin A results in decreased histone H3-K9 acetylation] which results in decreased acetylation of PWP1 promoter] which results in decreased expression of PWP1 mRNA, in Kidney, Epithelial Cells, Cell Line (PMID 29098329)
- [ochratoxin A results in decreased histone H3-K9 acetylation] which results in decreased acetylation of RAD1 promoter, in Kidney, Epithelial Cells, Cell Line (PMID 29098329)
- [[ochratoxin A results in decreased histone H3-K9 acetylation] which results in decreased acetylation of RAD1 promoter] which results in decreased expression of RAD1 mRNA, in Kidney, Epithelial Cells, Cell Line (PMID 29098329)
- [ochratoxin A results in decreased histone H3-K9 acetylation] which results in decreased acetylation of RAD54B promoter, in Kidney, Epithelial Cells, Cell Line (PMID 29098329)
- [[ochratoxin A results in decreased histone H3-K9 acetylation] which results in decreased acetylation of RAD54B promoter] which results in decreased expression of RAD54B mRNA, in Kidney, Epithelial Cells, Cell Line (PMID 29098329)
- [ochratoxin A results in decreased histone H3-K9 acetylation] which results in decreased acetylation of RIPK2 promoter, in Kidney, Epithelial Cells, Cell Line (PMID 29098329)
- [[ochratoxin A results in decreased histone H3-K9 acetylation] which results in decreased acetylation of RIPK2 promoter] which results in decreased expression of RIPK2 mRNA, in Kidney, Epithelial Cells, Cell Line (PMID 29098329)
- [ochratoxin A results in decreased histone H3-K9 acetylation] which results in decreased acetylation of RNF8 promoter, in Kidney, Epithelial Cells, Cell Line (PMID 29098329)
- [[ochratoxin A results in decreased histone H3-K9 acetylation] which results in decreased acetylation of RNF8 promoter] which results in decreased expression of RNF8 mRNA, in Kidney, Epithelial Cells, Cell Line (PMID 29098329)
- [ochratoxin A results in decreased histone H3-K9 acetylation] which results in decreased acetylation of TDG promoter, in Kidney, Epithelial Cells, Cell Line (PMID 29098329)
- [[ochratoxin A results in decreased histone H3-K9 acetylation] which results in decreased acetylation of TDG promoter] which results in decreased expression of TDG mRNA, in Kidney, Epithelial Cells, Cell Line (PMID 29098329)
- [ochratoxin A results in decreased histone H3-K9 acetylation] which results in decreased acetylation of TFDP2 promoter, in Kidney, Epithelial Cells, Cell Line (PMID 29098329)
- [[ochratoxin A results in decreased histone H3-K9 acetylation] which results in decreased acetylation of TFDP2 promoter] which results in decreased expression of TFDP2 mRNA, in Kidney, Epithelial Cells, Cell Line (PMID 29098329)
- [ochratoxin A results in decreased histone H3-K9 acetylation] which results in decreased acetylation of TMEM67 promoter, in Kidney, Epithelial Cells, Cell Line (PMID 29098329)
- [ochratoxin A results in decreased histone H3-K9 acetylation] which results in decreased acetylation of TOPBP1 promoter, in Kidney, Epithelial Cells, Cell Line (PMID 29098329)
- [[ochratoxin A results in decreased histone H3-K9 acetylation] which results in decreased acetylation of TOPBP1 promoter] which results in decreased expression of TOPBP1 mRNA, in Kidney, Epithelial Cells, Cell Line (PMID 29098329)
- [ochratoxin A results in decreased histone H3-K9 acetylation] which results in decreased acetylation of TRAK2 promoter, in Kidney, Epithelial Cells, Cell Line (PMID 29098329)
- [[ochratoxin A results in decreased histone H3-K9 acetylation] which results in decreased acetylation of TRAK2 promoter] which results in decreased expression of TRAK2 mRNA, in Kidney, Epithelial Cells, Cell Line (PMID 29098329)
- [ochratoxin A results in decreased histone H3-K9 acetylation] which results in decreased acetylation of TRIB3 promoter, in Kidney, Epithelial Cells, Cell Line (PMID 29098329)
- [[ochratoxin A results in decreased histone H3-K9 acetylation] which results in decreased acetylation of TRIB3 promoter] which results in decreased expression of TRIB3 mRNA, in Kidney, Epithelial Cells, Cell Line (PMID 29098329)
- [ochratoxin A results in decreased histone H3-K9 acetylation] which results in decreased acetylation of TSNAX promoter, in Kidney, Epithelial Cells, Cell Line (PMID 29098329)
- [[ochratoxin A results in decreased histone H3-K9 acetylation] which results in decreased acetylation of TSNAX promoter] which results in decreased expression of TSNAX mRNA, in Kidney, Epithelial Cells, Cell Line (PMID 29098329)
- [ochratoxin A results in decreased histone H3-K9 acetylation] which results in decreased acetylation of TWF1 promoter, in Kidney, Epithelial Cells, Cell Line (PMID 29098329)
- [[ochratoxin A results in decreased histone H3-K9 acetylation] which results in decreased acetylation of TWF1 promoter] which results in decreased expression of TWF1 mRNA, in Kidney, Epithelial Cells, Cell Line (PMID 29098329)
- [ochratoxin A results in decreased histone H3-K9 acetylation] which results in decreased acetylation of ZBTB18 promoter, in Kidney, Epithelial Cells, Cell Line (PMID 29098329)
- [[ochratoxin A results in decreased histone H3-K9 acetylation] which results in decreased acetylation of ZBTB18 promoter] which results in decreased expression of ZBTB18 mRNA, in Kidney, Epithelial Cells, Cell Line (PMID 29098329)
